Organism: Shewanella baltica (strain OS185)

Member: 7-cyano-7-deazaguanine synthase, gene queC (Shew185_2115), UniProt A6WN68, EC 6.3.4.20
  7-carboxy-7-carbaguanine + NH4(+) + 2 ATP => 7-cyano-7-carbaguanine + 2 AMP + 2 diphosphate + 2 H(+) [RHEA:27982]
  7-carboxy-7-carbaguanine + ATP + H(+) => 7-carboxyadenylyl-7-carbaguanine + diphosphate [RHEA:85175]
  7-carboxyadenylyl-7-carbaguanine + NH4(+) => 7-amido-7-carbaguanine + AMP + 2 H(+) [RHEA:85179]
  7-amido-7-carbaguanine + ATP => 7-iminomethyladenylyl-7-carbaguanine + diphosphate [RHEA:85183]
  7-iminomethyladenylyl-7-carbaguanine => 7-cyano-7-carbaguanine + AMP + H(+) [RHEA:85187]
  Cofactors: Zn(2+)
  Evidence for the pathway: by sequence model

Pathway: 7-cyano-7-deazaguanine biosynthesis (purine metabolism) in Shewanella baltica (strain OS185).
